O17/O44/073/077/0106-antigen biosynthesis mannosyltransferase
KEGG ortholog K23202
Symbol: wbaD

## Pathways
O-Antigen repeat unit biosynthesis (map00542)

## Functional classification
KEGG Orthology (KO) > Brite Hierarchies > Protein families: metabolism > Lipopolysaccharide biosynthesis proteins
Lipopolysaccharide biosynthesis proteins > O-antigen repeat unit

## Cross-references
COG: COG0438
CAZy: GT4

## References
Wang W et al. A group of Escherichia coli and Salmonella enterica O antigens sharing a common backbone structure. Microbiology 153:2159-67 (2007) doi:10.1099/mic.0.2007/004192-0
Zhou D et al. Mass spectrometric characterization of a two-glycosyltransferase tandem reaction  for assembly of tetrasaccharide repeating unit of Escherichia coli O77 O-antigen. Carbohydr Res 424:24-9 (2016) doi:10.1016/j.carres.2016.02.007
